iACB23LX: Novel high-quality model of A. baumannii ATCC 17978 (BioModels MODEL2309120001): Porphyrin metabolism
Organism: Acinetobacter baumannii ATCC 17978
23 reactions and 25 genes.

reaction | equation | compartment | EC | gene rule | PMID
Ferroxidase | 4 Fe2+ + 4 H+ + O2 -> 4 Iron (Fe3+) + 2 H2O | periplasm | 1.16.3.1 | YP_001083840.1 or YP_001085943.1 or YP_001086174.1 | -
Sirohydrochlorin ferrochelatase | Fe2+ + Sirohydrochlorin -> 2 H+ + Siroheme C42H36FeN4O16 | cytosol | 4.99.1.4 | YP_001085712.1 | -
Cob(I)alamin adenosyltransferase | Cob(I)alamin + ATP + H+ -> Adenosylcobalamin + Inorganic triphosphate | cytosol | 2.5.1.17 | YP_001085886.1 | -
ATP:cobinamide Cobeta-adenosyltransferase | Cobinamide; + ATP + H+ -> Inorganic triphosphate + Adenosyl cobinamide | cytosol | - | YP_001085886.1 | -
Adenosyl cobinamide kinase | Adenosyl cobinamide + ATP -> Adenosyl cobinamide phosphate + ADP + H+ | cytosol | 2.7.1.156 | YP_001084688.1 | -
Adenosyl cobinamide phosphate guanyltransferase | Adenosyl cobinamide phosphate + GTP + H+ -> Adenosine-GDP-cobinamide + Diphosphate | cytosol | 2.7.7.62 | YP_001084688.1 | -
Adenosylcobalamin 5'-phosphate synthase | Adenosine-GDP-cobinamide + N1-(alpha-D-ribosyl)-5,6-dimethylbenzimidazole -> Adenosylcobalamin + GMP + H+ | cytosol | 2.7.8.26 | YP_001084692.1 | -
Nicotinate-nucleotide dimethylbenzimidazole phosphoribosyltransferase | 5,6-Dimethylbenzimidazole + Nicotinate D-ribonucleotide -> N1-(5-Phospho-alpha-D-ribosyl)-5,6-dimethylbenzimidazole + H+ + Nicotinate | cytosol | 2.4.2.21 | YP_001084689.1 | -
Alpha-ribazole 5-phosphate phosphatase | N1-(5-Phospho-alpha-D-ribosyl)-5,6-dimethylbenzimidazole + H2O -> Phosphate + N1-(alpha-D-ribosyl)-5,6-dimethylbenzimidazole | cytosol | 3.1.3.73 | YP_001084690.1 | -
Coproporphyrinogen oxidase (O2 required) | Coproporphyrinogen III + 2 H+ + O2 -> 2 CO2 + 2 H2O + Protoporphyrinogen IX | cytosol | 1.3.3.3 | YP_001086028.1 or YP_001086107.1 | -
Protoporphyrinogen oxidase (aerobic) | 1.5 O2 + Protoporphyrinogen IX -> 3 H2O + Protoporphyrin | cytosol | 1.3.3.4 | YP_001083896.1 or YP_001084722.1 | -
Ferrochelatase | Fe2+ + Protoporphyrin -> 2 H+ + Protoheme C34H30FeN4O4 | cytosol | 4.99.1.1 | YP_001083226.1 or YP_001083443.1 | -
Heme O synthase | Farnesyl diphosphate + H2O + Protoheme C34H30FeN4O4 -> Heme O C49H56FeN4O5 + Diphosphate | cytosol | 2.5.1.- | YP_001085199.1 | -
R12605 | Protoporphyrinogen IX + 3 Acceptor; -> Protoporphyrin + 3 Reduced acceptor; | cytosol | - | - | -
Oxygen Independent coproporphyrinogen-III oxidase | 2 S-Adenosyl-L-methionine + Coproporphyrinogen III -> 2 CO2 + 2 5'-Deoxyadenosine + 2 L-Methionine + Protoporphyrinogen IX | cytosol | 1.3.98.3, 1.3.99.22 | YP_001083458.1 | -
Glutamate-1-semialdehyde aminotransferase | L-Glutamate 1-semialdehyde <-> 5-Amino-4-oxopentanoate | cytosol | 5.4.3.8 | YP_001085484.1 | -
Porphobilinogen synthase | 2 5-Amino-4-oxopentanoate -> 2 H2O + H+ + Porphobilinogen | cytosol | 4.2.1.24 | YP_001083940.1 | -
Hydroxymethylbilane synthase | H2O + 4 Porphobilinogen -> Hydroxymethylbilane + 4 Ammonium | cytosol | 2.5.1.61, 4.3.1.8 | YP_001083339.1 | -
Uroporphyrinogen-III synthase | Hydroxymethylbilane -> H2O + Uroporphyrinogen III | cytosol | 4.2.1.75 | YP_001083340.1 | -
Uroporphyrinogen methyltransferase | 2 S-Adenosyl-L-methionine + Uroporphyrinogen III -> 2 S-Adenosyl-L-homocysteine + Dihydrosirohydrochlorin + H+ | cytosol | 2.1.1.107 | YP_001085712.1 | -
Uroporphyrinogen decarboxylase (uroporphyrinogen III) | 4 H+ + Uroporphyrinogen III -> 4 CO2 + Coproporphyrinogen III | cytosol | 4.1.1.37 | YP_001085391.1 | -
Glutamyl-tRNA reductase | L-Glutamyl-tRNA(Glu) + H+ + Nicotinamide adenine dinucleotide phosphate - reduced -> L-Glutamate 1-semialdehyde + Nicotinamide adenine dinucleotide phosphate + TRNA (Glu) | cytosol | 1.2.1.70 | YP_001083873.2 | -
Glutamyl-tRNA synthetase | ATP + L-Glutamate + TRNA (Glu) -> AMP + L-Glutamyl-tRNA(Glu) + Diphosphate | cytosol | 6.1.1.17, 6.1.1.24 | YP_001083324.1 or YP_001086205.1 | -